Hydrogen Peroxide (part 10 of 23)
Homo sapiens, Comparative Toxicogenomics Database, MeSH D006861

- [POR protein co-treated with 2-chloroethyl ethyl sulfide] results in increased chemical synthesis of Hydrogen Peroxide (PMID 20561902)
- [POR protein co-treated with NADP] results in increased chemical synthesis of Hydrogen Peroxide (PMID 20561902)
- POR protein promotes the reaction [Paraquat results in increased chemical synthesis of Hydrogen Peroxide] (PMID 29058724)
- POR protein results in increased abundance of Hydrogen Peroxide (PMID 25061110)
- POR protein results in increased chemical synthesis of Hydrogen Peroxide (PMID 20561902)
- [POR protein results in increased metabolism of Diquat] which results in increased abundance of Hydrogen Peroxide (PMID 21215309)
- [POR protein results in increased metabolism of Paraquat] which results in increased abundance of Hydrogen Peroxide (PMID 21215309)
- [Hydrogen Peroxide co-treated with Theophylline] results in decreased expression of PPARA protein (PMID 18951874)
- bergenin inhibits the reaction [Hydrogen Peroxide results in decreased expression of PPARG protein] (PMID 34499403)
- Hydrogen Peroxide results in increased phosphorylation of and results in decreased activity of PPARG protein (PMID 17030193)
- myricitrin inhibits the reaction [Hydrogen Peroxide results in increased expression of PPARG mRNA] (PMID 25130202)
- Plant Extracts inhibits the reaction [Hydrogen Peroxide results in increased degradation of PPARG protein] (PMID 25305479)
- Polysaccharides inhibits the reaction [Hydrogen Peroxide results in increased degradation of PPARG protein] (PMID 25305479)
- Curcumin inhibits the reaction [Hydrogen Peroxide results in decreased expression of PPP2CA mRNA] (PMID 31521693)
- [Hydrogen Peroxide co-treated with Theophylline] results in decreased expression of PPP4R3B protein (PMID 18951874)
- Curcumin inhibits the reaction [Hydrogen Peroxide results in decreased expression of PPP5C mRNA] (PMID 31521693)
- [frenolicin B results in decreased activity of PRDX1 protein] which results in increased abundance of Hydrogen Peroxide (PMID 30661989)
- (N-propargyl-(3R) aminoindan-5-yl)-ethyl methyl carbamate inhibits the reaction [Hydrogen Peroxide results in decreased expression of PRDX1 mRNA] (PMID 18598687)
- (N-propargyl-(3R) aminoindan-5-yl)-ethyl methyl carbamate inhibits the reaction [Hydrogen Peroxide results in decreased expression of PRDX1 protein] (PMID 18598687)
- PRDX1 protein results in decreased susceptibility to Hydrogen Peroxide (PMID 11469800)
- PRDX2 protein results in decreased susceptibility to Hydrogen Peroxide (PMID 11469800)
- PRDX3 protein affects the susceptibility to Hydrogen Peroxide (PMID 21051700)
- [Hydrogen Peroxide co-treated with Quinic Acid analog] results in increased expression of PRDX4 mRNA (PMID 21751221)
- PRDX5 protein affects the susceptibility to Hydrogen Peroxide (PMID 21051700)
- PRDX6 protein results in decreased susceptibility to Hydrogen Peroxide (PMID 14741336)
- [Hydrogen Peroxide co-treated with Theophylline] results in increased expression of PRIM2 protein (PMID 18951874)
- Hydrogen Peroxide results in increased expression of and results in increased phosphorylation of and results in increased activity of PRKAA1 protein (PMID 15297373)
- [Hydrogen Peroxide co-treated with Theophylline] results in decreased expression of PRKACA protein (PMID 18951874)
- [Hydrogen Peroxide co-treated with Theophylline] results in increased expression of PRKRA protein (PMID 18951874)
- [Hydrogen Peroxide co-treated with Theophylline] results in decreased expression of PRLR protein (PMID 18951874)
- [Hydrogen Peroxide co-treated with Theophylline] results in increased expression of PRPF38B protein (PMID 18951874)
- astaxanthine inhibits the reaction [Hydrogen Peroxide results in increased expression of PTEN mRNA] (PMID 33212048)
- Hydrogen Peroxide results in increased oxidation of and results in decreased activity of PTEN protein (PMID 11916965)
- Calcimycin promotes the reaction [[Hydrogen Peroxide co-treated with Vanadates] results in increased expression of PTGS2 mRNA alternative form] (PMID 10837497)
- [Hydrogen Peroxide co-treated with TNF protein] results in increased expression of PTGS2 mRNA (PMID 16531283)
- [Hydrogen Peroxide co-treated with TNF protein] results in increased expression of PTGS2 protein (PMID 16531283)
- [Hydrogen Peroxide co-treated with Vanadates] results in increased expression of PTGS2 mRNA alternative form (PMID 10837497)
- [Hydrogen Peroxide results in increased activity of PTGS2 protein] which results in increased chemical synthesis of Dinoprostone (PMID 10491155)
- inotodiol inhibits the reaction [Hydrogen Peroxide results in increased expression of PTGS2 mRNA] (PMID 35759867)
- Quercetin inhibits the reaction [Hydrogen Peroxide results in increased activity of PTGS2 protein] (PMID 20361964)
- Quercetin inhibits the reaction [Hydrogen Peroxide results in increased expression of PTGS2 mRNA] (PMID 20361964)
- Resveratrol inhibits the reaction [[Hydrogen Peroxide results in increased activity of PTGS2 protein] which results in increased chemical synthesis of Dinoprostone] (PMID 10491155)
- benzyloxycarbonyl-valyl-alanyl-aspartic acid analog inhibits the reaction [Hydrogen Peroxide results in increased cleavage of PTK2 protein] (PMID 17888894)
- Hydrogen Peroxide results in increased oxidation of and results in decreased activity of PTPN2 protein (PMID 31248982)
- [Hydrogen Peroxide co-treated with Theophylline] results in decreased expression of PYCR2 protein (PMID 18951874)
- [Hydrogen Peroxide co-treated with Theophylline] results in increased expression of RAB21 protein (PMID 18951874)
- Propolis inhibits the reaction [Hydrogen Peroxide results in decreased expression of RAD51 protein] (PMID 33847444)
- calyculin A inhibits the reaction [Hydrogen Peroxide results in decreased phosphorylation of RB1 protein] (PMID 12621062)
- [Hydrogen Peroxide co-treated with Theophylline] results in increased expression of RB1 protein (PMID 18951874)
- Okadaic Acid inhibits the reaction [Hydrogen Peroxide results in decreased phosphorylation of RB1 protein] (PMID 12621062)
- calyculin A inhibits the reaction [Hydrogen Peroxide results in decreased phosphorylation of RBL1 protein] (PMID 12621062)
- Okadaic Acid inhibits the reaction [Hydrogen Peroxide results in decreased phosphorylation of RBL1 protein] (PMID 12621062)
- calyculin A inhibits the reaction [Hydrogen Peroxide results in decreased phosphorylation of RBL2 protein] (PMID 12621062)
- Okadaic Acid inhibits the reaction [Hydrogen Peroxide results in decreased phosphorylation of RBL2 protein] (PMID 12621062)
- [Hydrogen Peroxide co-treated with Theophylline] results in decreased expression of RBM8A protein (PMID 18951874)
- [Hydrogen Peroxide co-treated with Theophylline] results in increased expression of RC3H1 protein (PMID 18951874)
- oxophenylarsine inhibits the reaction [Hydrogen Peroxide results in increased phosphorylation of RCAN1 protein] (PMID 12927602)
- Vanadates inhibits the reaction [Hydrogen Peroxide results in increased phosphorylation of RCAN1 protein] (PMID 12927602)
- [Hydrogen Peroxide co-treated with Theophylline] results in decreased expression of RCC1L protein (PMID 18951874)
- [Hydrogen Peroxide co-treated with Theophylline] results in decreased expression of RECK protein (PMID 18951874)
- 4-((alpha-L-rhamnosyloxy)benzyl)isothiocyanate inhibits the reaction [Hydrogen Peroxide results in increased expression of REL mRNA] (PMID 31521693)
- 4-((alpha-L-rhamnosyloxy)benzyl)isothiocyanate promotes the reaction [Hydrogen Peroxide results in increased expression of REL protein] (PMID 31521693)
- Curcumin inhibits the reaction [Hydrogen Peroxide results in increased expression of REL mRNA] (PMID 31521693)
- Curcumin promotes the reaction [Hydrogen Peroxide results in increased expression of REL protein] (PMID 31521693)
- 1'-acetoxychavicol acetate inhibits the reaction [Hydrogen Peroxide results in increased activity of RELA protein] (PMID 15905586)
- Ascorbic Acid inhibits the reaction [Hydrogen Peroxide results in increased phosphorylation of and affects the localization of RELA protein] (PMID 25305479)
- bergenin inhibits the reaction [Hydrogen Peroxide results in increased phosphorylation of RELA protein] (PMID 34499403)
- [cinnamaldehyde results in increased abundance of Hydrogen Peroxide] which results in increased glutathionylation of RELA protein (PMID 20351055)
- Equol inhibits the reaction [Hydrogen Peroxide results in increased expression of RELA mRNA] (PMID 39743035)
- Equol inhibits the reaction [Hydrogen Peroxide results in increased expression of RELA protein] (PMID 39743035)
- evodiamine inhibits the reaction [Hydrogen Peroxide results in increased activity of RELA protein] (PMID 15710601)
- Fenretinide inhibits the reaction [Hydrogen Peroxide results in increased activity of RELA protein] (PMID 16230421)
- Glucosamine inhibits the reaction [Hydrogen Peroxide results in increased expression of and results in increased localization of RELA protein] (PMID 18036590)
- [Glutathione co-treated with Hydrogen Peroxide] inhibits the reaction [TNF protein affects the localization of RELA protein] (PMID 20351055)
- [Glutathione co-treated with Hydrogen Peroxide] results in increased glutathionylation of RELA protein (PMID 20351055)
- Hydrogen Peroxide results in increased expression of and affects the localization of RELA protein (PMID 34655286)
- Hydrogen Peroxide results in increased expression of and results in increased localization of RELA protein (PMID 18036590)
- Hydrogen Peroxide results in increased expression of and results in increased phosphorylation of RELA protein (PMID 35759867)
- Hydrogen Peroxide results in increased phosphorylation of and affects the localization of RELA protein (PMID 25305479)
- inotodiol inhibits the reaction [Hydrogen Peroxide results in increased expression of and results in increased phosphorylation of RELA protein] (PMID 35759867)
- lonafarnib inhibits the reaction [Hydrogen Peroxide results in increased activity of RELA protein] (PMID 15090542)
- Mycophenolic Acid inhibits the reaction [Hydrogen Peroxide results in increased phosphorylation of RELA protein] (PMID 20302854)
- Ozone inhibits the reaction [Hydrogen Peroxide results in increased expression of RELA mRNA] (PMID 27842206)
- Pergolide inhibits the reaction [Hydrogen Peroxide affects the localization of RELA protein] (PMID 15081873)
- Pergolide inhibits the reaction [Hydrogen Peroxide results in increased expression of RELA protein] (PMID 15081873)
- Plant Extracts inhibits the reaction [Hydrogen Peroxide results in increased phosphorylation of and affects the localization of RELA protein] (PMID 25305479)
- Polysaccharides inhibits the reaction [Hydrogen Peroxide results in increased phosphorylation of and affects the localization of RELA protein] (PMID 25305479)
- pregna-4,17-diene-3,16-dione inhibits the reaction [Hydrogen Peroxide results in increased activity of RELA protein] (PMID 15322087)
- RELA gene mutant form results in decreased susceptibility to Hydrogen Peroxide (PMID 11360202)
- [RELA protein binds to RELA protein] which results in increased susceptibility to Hydrogen Peroxide (PMID 21347231)
- RELA protein promotes the reaction [Hydrogen Peroxide results in decreased expression of XIAP mRNA] (PMID 21347231)
- RELA protein promotes the reaction [Hydrogen Peroxide results in increased expression of TNF mRNA] (PMID 21347231)
- RELA protein results in increased susceptibility to Hydrogen Peroxide (PMID 21347231)
- SN50 peptide inhibits the reaction [Hydrogen Peroxide affects the localization of RELA protein] (PMID 15081873)
- SN50 peptide inhibits the reaction [Hydrogen Peroxide results in increased expression of RELA protein] (PMID 15081873)
- [Hydrogen Peroxide co-treated with Theophylline] results in decreased expression of RFK protein (PMID 18951874)
- RFK protein results in decreased susceptibility to Hydrogen Peroxide (PMID 21308351)
- [Hydrogen Peroxide co-treated with Theophylline] results in decreased expression of RFTN1 protein (PMID 18951874)
- [Hydrogen Peroxide co-treated with Theophylline] results in increased expression of RFX7 protein (PMID 18951874)
- [Hydrogen Peroxide co-treated with Theophylline] results in increased expression of RHNO1 protein (PMID 18951874)
- [Hydrogen Peroxide co-treated with Theophylline] results in decreased expression of RHOT2 protein (PMID 18951874)
- [Hydrogen Peroxide co-treated with Theophylline] results in decreased expression of RIPK3 protein (PMID 18951874)
- [Hydrogen Peroxide co-treated with Theophylline] results in increased expression of RMND5A protein (PMID 18951874)
- [Hydrogen Peroxide co-treated with Theophylline] results in increased expression of RNASET2 protein (PMID 18951874)
- [Hydrogen Peroxide co-treated with Quinic Acid analog] results in increased expression of RPA2 mRNA (PMID 21751221)
- [Hydrogen Peroxide co-treated with Quinic Acid analog] results in increased expression of RPA3 mRNA (PMID 21751221)
- epigallocatechin gallate promotes the reaction [Warfarin inhibits the reaction [Hydrogen Peroxide results in increased phosphorylation of RPS6KB1 protein]] (PMID 36162953)
- Warfarin inhibits the reaction [Hydrogen Peroxide results in increased phosphorylation of RPS6KB1 protein] (PMID 36162953)
- Equol inhibits the reaction [Hydrogen Peroxide results in decreased expression of RUNX2 mRNA] (PMID 39743035)
- Equol inhibits the reaction [Hydrogen Peroxide results in decreased expression of RUNX2 protein] (PMID 39743035)
- naringin inhibits the reaction [Hydrogen Peroxide results in decreased expression of RUNX2 mRNA] (PMID 26482937)
- [isoquercitrin co-treated with Hydrogen Peroxide] results in increased expression of SC5D mRNA (PMID 18032389)
- [Hydrogen Peroxide co-treated with Theophylline] results in decreased expression of SCO2 protein (PMID 18951874)
- [Hydrogen Peroxide co-treated with Theophylline] results in increased expression of SECISBP2 protein (PMID 18951874)
- 9-phenanthrol inhibits the reaction [Hydrogen Peroxide results in increased secretion of SELE protein] (PMID 28214884)
- alpha-Tocopherol inhibits the reaction [Hydrogen Peroxide results in increased expression of SELE protein] (PMID 12566129)
- SELENOH protein results in decreased susceptibility to Hydrogen Peroxide (PMID 25336634)
- brusatol inhibits the reaction [Saponins inhibits the reaction [Hydrogen Peroxide results in decreased expression of SESN1 mRNA]] (PMID 29274434)
- Saponins inhibits the reaction [Hydrogen Peroxide results in decreased expression of SESN1 mRNA] (PMID 29274434)
- Saponins inhibits the reaction [Hydrogen Peroxide results in decreased expression of SESN2 mRNA] (PMID 29274434)
- Saponins inhibits the reaction [Hydrogen Peroxide results in decreased expression of SESN3 mRNA] (PMID 29274434)
- [Hydrogen Peroxide co-treated with Theophylline] results in increased expression of SFTPB protein (PMID 18951874)
- [Hydrogen Peroxide co-treated with Theophylline] results in decreased expression of SH2D2A protein (PMID 18951874)
- [Hydrogen Peroxide co-treated with Theophylline] results in increased expression of SH3RF1 protein (PMID 18951874)
- Acetylcysteine inhibits the reaction [Hydrogen Peroxide results in increased expression of and results in increased phosphorylation of SHC1 protein] (PMID 33360347)
- chromium histidinate inhibits the reaction [Hydrogen Peroxide results in increased expression of SHC1 mRNA] (PMID 19902159)
- Hydrogen Peroxide results in increased expression of and results in increased phosphorylation of SHC1 protein (PMID 33360347)
- SIRT1 protein inhibits the reaction [Hydrogen Peroxide results in increased expression of SHC1 mRNA] (PMID 21778425)
- [Hydrogen Peroxide co-treated with Theophylline] results in increased expression of SHPRH protein (PMID 18951874)
- Acetylcysteine inhibits the reaction [Hydrogen Peroxide results in decreased expression of SIRT1 protein] (PMID 33360347)
- er-xian decoction inhibits the reaction [Hydrogen Peroxide results in decreased expression of SIRT1 protein] (PMID 36567042)
- Estradiol inhibits the reaction [Hydrogen Peroxide results in decreased expression of SIRT1 protein] (PMID 36567042)
- [Gallic Acid co-treated with gallocatechol co-treated with epigallocatechin gallate co-treated with epicatechin gallate] affects the reaction [Hydrogen Peroxide affects the expression of SIRT1 protein] (PMID 29061316)
- Hydrogen Peroxide inhibits the reaction [SIRT1 protein results in decreased acetylation of TP53 protein] (PMID 24451382)
- Lycopene inhibits the reaction [Hydrogen Peroxide results in decreased expression of SIRT1 protein] (PMID 28974442)
- [Niacinamide results in decreased activity of SIRT1 protein] promotes the reaction [Hydrogen Peroxide results in increased acetylation of TP53 protein] (PMID 18681908)
- [Niacinamide results in decreased activity of SIRT1 protein] which results in increased susceptibility to Hydrogen Peroxide (PMID 18681908)
- nitroxoline inhibits the reaction [Hydrogen Peroxide results in decreased expression of SIRT1 protein] (PMID 31638783)
- Polyphenols affects the reaction [Hydrogen Peroxide affects the expression of SIRT1 protein] (PMID 30316844)
- Resveratrol inhibits the reaction [Hydrogen Peroxide results in decreased expression of SIRT1 mRNA] (PMID 27049278)
- Resveratrol inhibits the reaction [Hydrogen Peroxide results in decreased expression of SIRT1 protein] (PMID 23859249)
- [Resveratrol results in increased activity of SIRT1 protein] inhibits the reaction [Hydrogen Peroxide results in increased acetylation of TP53 protein] (PMID 18681908)
- [Resveratrol results in increased activity of SIRT1 protein] which results in decreased susceptibility to Hydrogen Peroxide (PMID 18681908)
- SB 203580 inhibits the reaction [Hydrogen Peroxide affects the localization of SIRT1 protein] (PMID 25512378)
- SIRT1 protein inhibits the reaction [Hydrogen Peroxide results in increased acetylation of TP53 protein] (PMID 18681908)
- SIRT1 protein promotes the reaction [N-(oxo-5,6-dihydrophenanthridin-2-yl)-N,N-dimethylacetamide hydrochloride inhibits the reaction [Hydrogen Peroxide results in increased acetylation of TP53 protein]] (PMID 30139380)
- SIRT1 protein results in decreased susceptibility to Hydrogen Peroxide (PMID 18681908)
- [sirtinol results in decreased activity of SIRT1 protein] promotes the reaction [Hydrogen Peroxide results in increased acetylation of TP53 protein] (PMID 18681908)
- [sirtinol results in decreased activity of SIRT1 protein] which results in increased susceptibility to Hydrogen Peroxide (PMID 18681908)
- [Hydrogen Peroxide co-treated with Theophylline] results in decreased expression of SIRT2 protein (PMID 18951874)
- Curcumin inhibits the reaction [[GYY 4137 results in increased abundance of Hydrogen Sulfide] inhibits the reaction [Hydrogen Peroxide results in decreased expression of SIRT3 mRNA]] (PMID 26422756)
- [GYY 4137 results in increased abundance of Hydrogen Sulfide] inhibits the reaction [Hydrogen Peroxide results in decreased expression of SIRT3 mRNA] (PMID 26422756)
- [GYY 4137 results in increased abundance of Hydrogen Sulfide] inhibits the reaction [Hydrogen Peroxide results in decreased expression of SIRT3 protein] (PMID 26422756)
- SIRT3 protein affects the reaction [[GYY 4137 results in increased abundance of Hydrogen Sulfide] inhibits the reaction [Hydrogen Peroxide results in decreased expression of SOD2 protein]] (PMID 26422756)
- SR 11302 inhibits the reaction [[GYY 4137 results in increased abundance of Hydrogen Sulfide] inhibits the reaction [Hydrogen Peroxide results in decreased expression of SIRT3 mRNA]] (PMID 26422756)
- SIRT6 protein results in decreased abundance of Hydrogen Peroxide (PMID 36356655)
- bathophenanthroline disulfonic acid inhibits the reaction [Hydrogen Peroxide results in increased expression of SLC11A2 protein] (PMID 20096349)
- bathophenanthroline disulfonic acid inhibits the reaction [[Hydrogen Peroxide results in increased expression of SLC11A2 protein] which results in increased uptake of ferric chloride] (PMID 20096349)
- [Hydrogen Peroxide results in increased expression of SLC11A2 protein] which results in increased uptake of ferric chloride (PMID 20096349)
- Zinc Sulfate inhibits the reaction [Hydrogen Peroxide results in increased expression of SLC11A2 protein] (PMID 20096349)
- Zinc Sulfate inhibits the reaction [[Hydrogen Peroxide results in increased expression of SLC11A2 protein] which results in increased uptake of ferric chloride] (PMID 20096349)
- [Hydrogen Peroxide co-treated with Theophylline] results in increased expression of SLC12A8 protein (PMID 18951874)
- [Hydrogen Peroxide co-treated with Theophylline] results in decreased expression of SLC12A9 protein (PMID 18951874)
- Corticosterone inhibits the reaction [Hydrogen Peroxide results in decreased expression of SLC1A2 protein] (PMID 17138558)
- [Hydrogen Peroxide co-treated with Theophylline] results in increased expression of SLC25A24 protein (PMID 18951874)
- [[[Bilirubin results in increased activity of [SLC7A11 protein co-treated with SLC3A2 protein]] which results in increased uptake of Cystine] which results in increased abundance of Glutathione] which results in decreased susceptibility to Hydrogen Peroxide (PMID 22216172)
- SLC45A4 protein promotes the reaction [Paraquat results in increased chemical synthesis of Hydrogen Peroxide] (PMID 29058724)
- [Hydrogen Peroxide co-treated with Theophylline] results in decreased expression of SLC75A1 protein (PMID 18951874)
- [Hydrogen Peroxide co-treated with Theophylline] results in increased expression of SLMAP protein (PMID 18951874)
- [Hydrogen Peroxide co-treated with Theophylline] results in increased expression of SMAD2 protein (PMID 18951874)
- Arsenic Trioxide inhibits the reaction [Hydrogen Peroxide results in increased phosphorylation of SMAD3 protein] (PMID 24762191)
- Hydrogen Peroxide inhibits the reaction [Arsenic Trioxide inhibits the reaction [TGFB1 protein results in increased phosphorylation of SMAD3 protein]] (PMID 24762191)
- Hydrogen Peroxide promotes the reaction [TGFB1 protein results in increased phosphorylation of SMAD3 protein] (PMID 24762191)
- [Hydrogen Peroxide co-treated with Theophylline] results in increased expression of SMAD5 protein (PMID 18951874)
- 2-morpholin-4-yl-6-thianthren-1-yl-pyran-4-one inhibits the reaction [Hydrogen Peroxide results in increased phosphorylation of SMC1A protein] (PMID 24933654)
- 2-morpholin-4-yl-6-thianthren-1-yl-pyran-4-one inhibits the reaction [Resveratrol promotes the reaction [Hydrogen Peroxide results in increased phosphorylation of SMC1A protein]] (PMID 24933654)
- Resveratrol promotes the reaction [Hydrogen Peroxide results in increased phosphorylation of SMC1A protein] (PMID 24933654)
- [Hydrogen Peroxide co-treated with Theophylline] results in decreased expression of SMIM7 protein (PMID 18951874)
- [Hydrogen Peroxide co-treated with Theophylline] results in increased expression of SNAP23 protein (PMID 18951874)
- SNCA gene mutant form results in increased susceptibility to Hydrogen Peroxide (PMID 24290359)
- SNCA protein affects the susceptibility to Hydrogen Peroxide (PMID 22319455)
- [Hydrogen Peroxide co-treated with Theophylline] results in increased expression of SNX13 protein (PMID 18951874)
- 1,10-phenanthroline inhibits the reaction [[Hydrogen Peroxide co-treated with Nitroprusside] results in decreased expression of SOD1 protein] (PMID 20674559)
- 4-((alpha-L-rhamnosyloxy)benzyl)isothiocyanate inhibits the reaction [Hydrogen Peroxide results in decreased expression of SOD1 mRNA] (PMID 31521693)
- 4-((alpha-L-rhamnosyloxy)benzyl)isothiocyanate promotes the reaction [Hydrogen Peroxide results in increased expression of SOD1 protein] (PMID 31521693)
- Acetylcysteine inhibits the reaction [[Hydrogen Peroxide co-treated with Nitroprusside] results in decreased expression of SOD1 protein] (PMID 20674559)
- Ascorbic Acid inhibits the reaction [Hydrogen Peroxide results in decreased activity of SOD1 protein] (PMID 28285367)
- [Bicarbonates co-treated with Carbon Dioxide] promotes the reaction [SOD1 protein results in increased metabolism of Hydrogen Peroxide] (PMID 19243126)
- brusatol inhibits the reaction [Saponins inhibits the reaction [Hydrogen Peroxide results in decreased expression of SOD1 mRNA]] (PMID 29274434)
- BV6 peptide promotes the reaction [SOD1 protein mutant form results in increased susceptibility to Hydrogen Peroxide] (PMID 27773815)
- [[Chelating Agents binds to Copper] which affects the activity of SOD1 protein] which results in decreased abundance of Hydrogen Peroxide (PMID 31162603)
- [Copper co-treated with Hydrogen Peroxide] promotes the reaction [SOD1 protein binds to SOD1 protein] (PMID 15096637)
- Curcumin inhibits the reaction [Hydrogen Peroxide results in decreased expression of SOD1 mRNA] (PMID 31521693)
- [Dithiothreitol results in increased reduction of SOD1 protein] promotes the reaction [Hydrogen Peroxide results in increased oxidation of SOD1 protein modified form] (PMID 22867017)
- [Dithiothreitol results in increased reduction of SOD1 protein] which results in increased susceptibility to Hydrogen Peroxide (PMID 22867017)
- formic acid promotes the reaction [SOD1 protein results in increased metabolism of Hydrogen Peroxide] (PMID 19243126)
- Fructose promotes the reaction [SOD1 protein mutant form results in increased chemical synthesis of Hydrogen Peroxide] (PMID 12626432)
- gentian root extract inhibits the reaction [Hydrogen Peroxide results in decreased expression of SOD1 protein] (PMID 37894611)
- Glucose promotes the reaction [SOD1 protein mutant form results in increased chemical synthesis of Hydrogen Peroxide] (PMID 12626432)
- [Glutathione results in increased reduction of SOD1 protein] promotes the reaction [Hydrogen Peroxide results in increased oxidation of SOD1 protein modified form] (PMID 22867017)
- [Glutathione results in increased reduction of SOD1 protein] which results in increased susceptibility to Hydrogen Peroxide (PMID 22867017)
- [Hydrogen Peroxide co-treated with Nitroprusside] results in decreased expression of SOD1 protein (PMID 20674559)
- Hydrogen Peroxide inhibits the reaction [Copper binds to SOD1 protein] (PMID 15620721)
- Hydrogen Peroxide inhibits the reaction [SOD1 protein binds to Oligodeoxyribonucleotides] (PMID 31162603)
- Mercaptoethanol inhibits the reaction [[Copper co-treated with Hydrogen Peroxide] promotes the reaction [SOD1 protein binds to SOD1 protein]] (PMID 15096637)
- Nitrites promotes the reaction [SOD1 protein results in increased metabolism of Hydrogen Peroxide] (PMID 19243126)
- nitroxoline inhibits the reaction [Hydrogen Peroxide results in decreased expression of SOD1 protein] (PMID 31638783)
- Plant Extracts inhibits the reaction [Hydrogen Peroxide results in decreased expression of SOD1 protein] (PMID 22902249)
- Quercetin inhibits the reaction [Hydrogen Peroxide results in decreased expression of SOD1 protein] (PMID 22902249)
- Resveratrol inhibits the reaction [Hydrogen Peroxide results in decreased expression of SOD1 protein] (PMID 22902249)
- Saponins inhibits the reaction [Hydrogen Peroxide results in decreased expression of SOD1 mRNA] (PMID 29274434)
- SOD1 protein affects the abundance of Hydrogen Peroxide (PMID 8824885)
- SOD1 protein mutant form results in increased susceptibility to Hydrogen Peroxide (PMID 27773815)
- SOD1 protein results in increased metabolism of Hydrogen Peroxide (PMID 19243126)
- [SOD1 protein results in increased metabolism of Hydrogen Peroxide] results in increased oxidation of [Bicarbonates co-treated with Carbon Dioxide] (PMID 19243126)
- [[SOD1 protein results in increased metabolism of Hydrogen Peroxide] results in increased oxidation of [Bicarbonates co-treated with Carbon Dioxide]] which results in increased chemical synthesis of Carbonates (PMID 19243126)
- [SOD1 protein results in increased metabolism of Hydrogen Peroxide] which results in increased oxidation of Nitrites (PMID 19243126)
- [[SOD1 protein results in increased metabolism of Hydrogen Peroxide] which results in increased oxidation of Nitrites] which results in increased chemical synthesis of Nitrogen Dioxide (PMID 19243126)
- [tetrathiomolybdate results in decreased activity of SOD1 protein] which results in decreased abundance of Hydrogen Peroxide (PMID 18480265)
- 1,10-phenanthroline inhibits the reaction [[Hydrogen Peroxide co-treated with Nitroprusside] results in increased expression of SOD2 protein] (PMID 20674559)
- 4-((alpha-L-rhamnosyloxy)benzyl)isothiocyanate inhibits the reaction [Hydrogen Peroxide results in decreased expression of SOD2 mRNA] (PMID 31521693)
- Acetylcysteine inhibits the reaction [[Hydrogen Peroxide co-treated with Nitroprusside] results in increased expression of SOD2 protein] (PMID 20674559)
